Target: OTX2
Organism: Homo sapiens
Identifier: P32243
Protein name: Homeobox protein OTX2

Regulation collected from pathway and interaction resources:
FOXA2 (Hepatocyte nuclear factor 3-beta) inhibits OTX2 [BioGRID, HINT, HPRD, SIGNOR, SPIKE; PMID 10623575, 12642491, 16713569]
DMBX1 (Diencephalon/mesencephalon homeobox protein 1) inhibits OTX2 [HPRD, Wang; PMID 15890343]
LHX1 (LIM/homeobox protein Lhx1) activates OTX2 [SIGNOR; PMID 10623575]
SIX1 (Homeobox protein SIX1) activates OTX2 [SPIKE; PMID 14695375]
SOX9 (Transcription factor SOX-9) activates OTX2 [SIGNOR; PMID 20530484]
CTNNB1 (Catenin beta-1) induces transcription of OTX2 [GOA; PMID 24431302]
E2F4 (Transcription factor E2F4) regulates transcription of OTX2 [HTRIdb; PMID 17531812]
FEZF1 (Fez family zinc finger protein 1) induces transcription of OTX2 [Pavlidis2021; PMID 29318501]
HOXB1 (Homeobox protein Hox-B1) induces transcription of OTX2 [ExTRI, RegNetwork, SIGNOR, TRED, DoRothEA confidence D; PMID 9556594]
HOXB2 (Homeobox protein Hox-B2) induces transcription of OTX2 [RegNetwork, SIGNOR, TRED, DoRothEA confidence D; PMID 9556594]
HOXB3 (Homeobox protein Hox-B3) induces transcription of OTX2 [ExTRI, JASPAR, RegNetwork, SIGNOR, TRED, DoRothEA confidence C; PMID 9556594]
POU5F1+SOX17 complex induces transcription of OTX2 [SIGNOR; PMID 31583686]
POU5F1+SOX2 complex induces transcription of OTX2 [SIGNOR; PMID 31583686]
YY1 (Transcriptional repressor protein YY1) induces transcription of OTX2 [TFactS; PMID 17332747]
hsa-miR-206 targets the mRNA of OTX2 [ncRDeathDB; PMID 22508046]
Binding partners, no direction known: APP [HINT, InnateDB; PMID 21244100, 21832049]; ATXN1 [HPRD, Lit-BM-17, SPIKE; PMID 16713569, 23275563]; AURKC [HuRI, IntAct; PMID 32296183]

Intercellular roles and location: intracellular